RebC, Putative FAD-monooxygenase (MITE MITE0000070; uniprot Q8KI25, genpept BAC10676.1)

Organism: Lechevalieria aerocolonigenes
Cluster: rebeccamycin (MIBiG BGC0000821)

Reaction 1: oxidation. FAD-dependent enzyme RebC catalyse the oxidation of two carboxylic acids to form a maleimide ring. RebC cofactor is FAD.
  O=C(O)c1[nH]c(C(=O)O)c2c1c1c3cccc(Cl)c3[nH]c1c1[nH]c3c(Cl)cccc3c12 => O=C1NC(=O)c2c1c1c3cccc(Cl)c3[nH]c1c1[nH]c3c(Cl)cccc3c21 [intermediate]
  reaction SMARTS: [#8:1]-[#6:2](=[O:3])-[c:4]1[n:28][c:27](-[#6:29](-[#8:30])=[O:31])[c:26]2[c:5]1[c:6]1[c:15]3[c:14][c:13][c:12][c:10]([Cl:11])[c:9]3[n:8][c:7]1[c:16]1[n:20][c:19]3[c:21]([Cl:22])[c:23][c:24][c:25][c:18]3[c:17]21>>[Cl:1][c:2]1[c:3][c:4][c:5][c:6]2[c:7]1[n:8][c:9]1[c:19]3[n:20][c:21]4[c:22]([Cl:23])[c:24][c:25][c:26][c:27]4[c:18]3[c:12]3-[#6:13](=[O:14])-[#7:15]-[#6:16](=[O:17])-[c:11]3[c:10]21
  evidence: Heterologous expression; doi:10.1021/ja063898m, doi:10.1021/ja0743801

References: doi:10.1021/ja063898m, doi:10.1021/ja0743801